Relations of Homo sapiens TRAPPC10 in Comparative Toxicogenomics Database, through Pathway Commons
Gene-to-gene relations here were derived automatically, often by joining two papers through a shared chemical. They need not mean that one gene acts on the other.

TRAPPC10 has its expression controlled by INS [PMID 28628672]; NOG [PMID 27188386].
TRAPPC10 has its state changed by AQP7 [PMID 11972053, 32406909]; AQP9 [PMID 11972053, 19341753, 32406909]; AS3MT [PMID 28537708, 32406909]; CTSL [PMID 23968587, 32406909]; GSTO1 [PMID 16930657, 32406909]; PNP [PMID 12928150, 19248796, 32406909]; SLCO1B1 [PMID 16479312, 32406909].
TRAPPC10 is affected by (-)-demecolcine [PMID 23649840]; 2,2',4,4'-Tetrabromodiphenyl ether [PMID 31675489]; 2,4,6-tribromophenol [PMID 31675489]; 2,4-dibromophenyl 2,4,6-tribromophenyl ether [PMID 31675489]; 3,3',5,5'-tetrabromobisphenol A [PMID 31675489]; 3-isobutyl-1-methyl-7H-xanthine [PMID 28628672]; Arsenic [PMID 16835338]; FR900359 [PMID 37730182]; Vincristine [PMID 23649840]; Vitamin E [PMID 19244175]; arsenite(3-) [PMID 32406909]; bisphenol A [PMID 28628672, 31601247, 31675489]; crotonaldehyde [PMID 20471460]; decabromodiphenyl ether [PMID 31675489]; dexamethasone [PMID 28628672]; dorsomorphin [PMID 27188386]; ethyl methanesulfonate [PMID 23649840]; formaldehyde [PMID 20655997]; fulvestrant [PMID 31601247]; indometacin [PMID 28628672]; methyl methanesulfonate [PMID 23649840]; methylmercury chloride [PMID 28001369]; ozone [PMID 35430440]; paracetamol [PMID 22230336, 26690555]; quercetin [PMID 21632981].
TRAPPC10 is affected by trichostatin A [PMID 24935251, 26272509, 27188386]; valproic acid [PMID 23179753].
TRAPPC10 is in a complex with G3BP1.